Recent Advances in Adipose mTOR Signaling and Function: Therapeutic Prospects
Recent Advances in Adipose mTOR Signaling and Function: Therapeutic Prospects. Huan Cai, et al. Trends Pharmacol Sci. ;37(4):303-317. PMC4811695, Figure 1

mTORC1 consists of mTOR, regulatory associated protein of mTOR (Raptor), Akt/PKB substrate 40 kDa (PRAS40), mammalian lethal with SEC13 protein 8 (mLST8), Tti1/Tel2 complex and DEP domain containing mTOR-interacting protein (Deptor). In response to growth factors, activation of the classical PI3K-Akt pathway leads to the phosphorylation and inhibition of TSC2. Subsequent activation of Rheb-GTP increases mTORC1 activity toward its various substrates, including 4E-BP, ULK1, Lipin1, S6K, and Grb10. Akt activation also promotes mTORC1 activity by inhibiting PRAS40, a negative regulator of mTORC1. Phosphorylation of Grb10 by mTORC1 switches its binding affinity from the insulin receptor to Raptor, thereby destabilizing mTORC1 through a novel negative feedback mechanism. Similarly, S6K can negatively feedback on the insulin signaling pathway by inducing the degradation of IRS. Amino acids activate mTORC1 signaling through GTP-loaded RAS-related GTP-binding Protein (RAG) A or B and GDP-loaded RAG C or D complexes. In addition, AMPK suppresses mTORC1 signaling by activating TSC and inhibiting Raptor. WNT signaling stimulates mTORC1 by inhibiting GSK3β-mediated TSC2 activation. Promotion of Hippo signaling triggers a kinase cascade that phosphorylates and inhibits Yes-associated protein (YAP) by large tumor suppressor (LATS) kinases. Meanwhile, YAP is able to regulate expression of microRNA miR-29 which can activate mTOR signaling through PTEN suppression. Notch signaling also regulates mTOR activity in liver.

Candidate Homo sapiens genes, from OCR of the figure and alias matching: NOTCH4, NOTCH2, NOTCH1, NOTCH3, GRB10, PTEN, GSK3B, TSC2, RHEB, TTI1, MTOR, DEPTOR, MLST8
